Organism: Homo sapiens

Complexes listed under this subunit:
1. [this subunit] x4 [PDB; PDB:6km7]

Subunit: RBBP5